PRKG1: innate immunity interactions
Curated in InnateDB. Organism: Homo sapiens.

Phosphorylation of PAK1 by PRKG1 (phosphorylation; PRKG1 as enzyme, PAK1 as enzyme target). protein kinase assay, PMID 16490784